MNXR181780: aldehyde dehydrogenase [NAD(P)+]

Reaction: NADH + (9Z,11E,13E)-octadeca-9,11,13-trienoic acid = cis-9-octadecenal + NAD(+) + H2O
Not balanced or not checked.
Compounds:
- NADH (MNXM10; chebi:57945), C21H27N7O14P2, charge -2, SMILES NC(=O)C1=CN([C@@H]2O[C@H](COP(=O)([O-])OP(=O)([O-])OC[C@H]3O[C@@H](N4C=NC5=C4N=CN=C5N)[C@H](O)[C@@H]3O)[C@@H](O)[C@H]2O)C=CC1
- (9Z,11E,13E)-octadeca-9,11,13-trienoic acid (MNXM15909; chebi:10275), C18H30O2, charge 0, SMILES CCCC/C=C/C=C/C=C\CCCCCCCC(=O)O
- cis-9-octadecenal (MNXM737572; metacycM:CPD-12667), C18H34O, charge 0, SMILES CCCCCCCC/C=C\CCCCCCCC=O
- NAD(+) (MNXM8; chebi:57540), C21H26N7O14P2, charge -1, SMILES NC(=O)C1=CC=C[N+]([C@@H]2O[C@H](COP(=O)([O-])OP(=O)([O-])OC[C@H]3O[C@@H](N4C=NC5=C4N=CN=C5N)[C@H](O)[C@@H]3O)[C@@H](O)[C@H]2O)=C1
- H2O (WATER; mnx:WATER), H2O, charge 0, SMILES [H]O[H]
EC numbers: 1.2.1.5 (aldehyde dehydrogenase [NAD(P)(+)])

The same reaction in each source database:
- ModelSEED rxn36463 (aldehyde dehydrogenase [NAD(P)+]; ALDEHYDE-DEHYDROGENASE-NADORNOP+-RXN.c.metaexp.CPD-12667_CPD-8231_NAD_NADH; ALDH; aldehyde:NAD(P)+ oxidoreductase): H2O + NAD + 9-octadecenal = NADH + 6 H+ + alpha-Eleostearic acid
